L-proline:tRNA(Pro) ligase (AMP-forming)
KEGG reaction R03661

Equation
ATP + L-Proline + tRNA(Pro) <=> AMP + Diphosphate + L-Prolyl-tRNA(Pro)

Compounds
- ATP (C00002, C10H16N5O13P3)
- Diphosphate (C00013, H4P2O7)
- AMP (C00020, C10H14N5O7P)
- L-Proline (C00148, C5H9NO2)
- tRNA(Pro) (C01649)
- L-Prolyl-tRNA(Pro) (C02702, C15H24NO11PR2(C5H8O6PR)n)

Substrate-product pairs
- tRNA(Pro) / L-Prolyl-tRNA(Pro) (RC00055)
- L-Proline / L-Prolyl-tRNA(Pro) (RC00523)

Pathways
- Aminoacyl-tRNA biosynthesis (map00970)

Enzymes
- proline---tRNA ligase (EC 6.1.1.15)

Orthologs
- prolyl-tRNA synthetase (PARS, proS, K01881): human PARS2; budding yeast AIM10, YHR020W; Arabidopsis AT3G62120, AT5G10880, OVA6; E. coli proS
- bifunctional glutamyl/prolyl-tRNA synthetase (EPRS, K14163): human EPRS1

Cross-references
- RHEA: 14308
